Causal activity model. Organism: Saccharomyces cerevisiae S288C.

1. activity of CPX-1414 [PMID 14562095]
   occurs in: cytoplasm [PMID 14562095]

Gene products: CPX-1414

Model: UBA3-ULA1 E1 enzyme is cytoplasmic